Mammalian target of rapamycin complex (mTOR) pathway modulates blood-testis barrier (BTB) function through F-actin organization and gap junction
Mammalian target of rapamycin complex (mTOR) pathway modulates blood-testis barrier (BTB) function through F-actin organization and gap junction. Nan Li, et al. Histol Histopathol. ;31(9):961-968. PMC4938759, F2

As discussed in text, mTORC1 promotes BTB remodeling whereas mTORC2 promotes BTB integrity through their actions on the organization of actin microfilaments at the basal ES/BTB, in which mTORC2 likely promotes unbundling of actin microfilaments whereas mTORC2 promotes bundling of actin microfilaments. The antagonistic actions of two these signaling complexes thus provide an efficient mechanism to confer restructuring of the BTB during the epithelial cycle of spermatogenesis, in particular at stage VII-VIII of the cycle when preleptotene spermatocytes are being transported across the immunological barrier. Furthermore, the effect of mTORC2 on gap junction function can also modulate meiosis as discussed in text.

Automatic matches of the figure's words to Homo sapiens gene names (unchecked): MTOR, RPTOR, MLST8, MAPKAP1, RICTOR
